Organism: Clostridioides difficile (strain R20291) (Peptoclostridium difficile)

Member: Cobalt transport protein CbiM, gene cbiM (CDR20291_0329), UniProt C9YID6
  Location: Cell membrane; Multi-pass membrane protein
  Function: Part of the energy-coupling factor (ECF) transporter complex CbiMNOQ involved in cobalt import.
  Evidence for the pathway: by sequence model

Pathway: adenosylcobalamin biosynthesis (cofactor biosynthesis) in Clostridioides difficile (strain R20291) (Peptoclostridium difficile).
